dmd (ZFIN:ZDB-GENE-010426-1)
Organism: Danio rerio
Type: Gene Ontology causal activity model

Annotated activities:
- dmd acts causally upstream of or within muscle attachment [genetic interaction: PMID 22859503]
- dmd acts causally upstream of or within skeletal muscle fiber development [mutant phenotype: PMID 26582133]
- dmd acts causally upstream of or within muscle contraction [mutant phenotype: PMID 27764767]
- dmd acts causally upstream of or within striated muscle cell development [mutant phenotype: PMID 20850317]
- dmd acts causally upstream of or within muscle organ development [mutant phenotype: PMID 22130468]
- dmd acts causally upstream of or within somatic muscle development [mutant phenotype: PMID 21251213]
- dmd acts causally upstream of or within skeletal muscle tissue development [mutant phenotype: PMID 26018658]
- dmd acts causally upstream of or within sarcomere organization [mutant phenotype: PMID 15013756]
- dmd acts causally upstream of or within somite development [mutant phenotype: PMID 22713473]
Other statements:
- dmd (located in sarcolemma) [direct assay: PMID 12659844]
- dmd (part of dystrophin-associated glycoprotein complex) [author statement without traceable support: PMID 15013756]